Activation, Microglia
Key event 1998, AOP-Wiki

Level of organisation: Cellular
Upstream events: Increased, glutamate
Downstream events: Neuroinflammation

Part of:
- Co-activation of IP3R and RyR leads to reduced IQ and increased socio-economic burden through non-cholinergic mechanisms (AOP 490, as key event)